Curated lipid reactions of one Homo sapiens enzyme (SwissLipids):

- tetradecanoyl-CoA + N-terminal glycine-[protein] => CoA + N-tetradecanoylglycine-[protein] + H+ [RHEA:15522]

Together, these records describe NMT1 (Glycylpeptide N-tetradecanoyltransferase 1, P30419), Homo sapiens.